A mathematical model (Escherichia coli)

Compartments: compartment (size 1)

Species
- H2-HMPt: symbol H2_HMPt; initial 3.315e-06
- ATP: initial 0.0096; fixed
- H2-HMPterinPP: symbol H2_HMPterinPP; initial 1e-05
- AMP: initial 0.00028; fixed
- p-ABA: symbol p_ABA; initial 1e-05
- PPi: initial 0.0005; fixed
- H2-Pteroate: symbol H2_Pteroate; initial 1e-05
- L-Glutamate: symbol L_Glutamate; initial 0.000846; fixed
- Phosphate: initial 0.01; fixed
- ADP: initial 0.00056; fixed
- DHF: initial 1e-05
- L-serine: symbol L_serine; initial 6.8e-05; fixed
- Glycine: initial 0.000277; fixed
- NADP: initial 9.4e-07; fixed
- NADPH: initial 9.4e-07; fixed
- THF: initial 0.000169
- CH2-THF: symbol CH2_THF; initial 8.47e-05

Reactions
1. FolK: ATP + H2-HMPt => AMP + H2-HMPterinPP
   rate = compartment * k1 * ATP * H2_HMPt
   with k1 = 15.8
2. FolP: p-ABA + H2-HMPterinPP => PPi + H2-Pteroate
   rate = compartment * k1 * p_ABA * H2_HMPterinPP
   with k1 = 4000
3. FolC: L-Glutamate + ATP + H2-Pteroate => DHF + ADP + Phosphate
   rate = compartment * k1 * L_Glutamate * ATP * H2_Pteroate
   with k1 = 6184
4. GlyA: THF + L-serine <=> CH2-THF + Glycine
   rate = compartment * (k1 * THF * L_serine - k2 * CH2_THF * Glycine)
   with k1 = 4080, k2 = 2000
5. FolA: DHF + NADPH => NADP + THF
   rate = compartment * k1 * DHF * NADPH
   with k1 = 31170
6. PanB: CH2-THF => H2-HMPt + p-ABA
   rate = compartment * k1 * CH2_THF
   with k1 = 0.004
7. p-ABA_production: (nothing) => p-ABA
   rate = compartment * Constant_flux__irreversible(v)
   with v = 1.66e-07
8. H2-HMPt_production: (nothing) => H2-HMPt
   rate = compartment * Constant_flux__irreversible(v)
   with v = 1.66e-07
9. THF_drain: THF => (nothing)
   rate = compartment * Henri_Michaelis_Menten__irreversible(THF, Km, V)
   with Km = 0.0001571, V = 1.243e-07
10. CH2-THF_drain: CH2-THF => (nothing)
   rate = compartment * Henri_Michaelis_Menten__irreversible(CH2_THF, Km, V)
   with Km = 5.921e-05, V = 1.726e-07

Functions
- Henri_Michaelis_Menten__irreversible(substrate, Km, V) = V * substrate / (Km + substrate)
- Constant_flux__irreversible(v) = v

This is Thiaville2016 - Wild type folate pathway model with proposed PanB reaction (BioModels BIOMD0000000639).

Organism: Escherichia coli
Publication: PMID 27065985
Annotated as: GO:0046656

Thiaville2016 - Wild type folate pathway model with proposed PanB reaction
This is a wild type E. coli model, and is one amongst the three models described in the paper. The other two models are MODEL1602280002 (wild type with PanB over expression) and MODEL1602280003 (wild type with PanB over expression and THF regulation).
This model is described in the article:
Experimental and Metabolic Modeling Evidence for a Folate-Cleaving Side-Activity of Ketopantoate Hydroxymethyltransferase (PanB).
Thiaville JJ, Frelin O, García-Salinas C, Harrison K, Hasnain G, Horenstein NA, Díaz de la Garza RI, Henry CS, Hanson AD, de Crécy-Lagard V.
Front Microbiol 2016; 7: 431
Abstract:
Tetrahydrofolate (THF) and its one-carbon derivatives, collectively termed folates, are essential cofactors, but are inherently unstable. While it is clear that chemical oxidation can cleave folates or damage their pterin precursors, very little is known about enzymatic damage to these molecules or about whether the folate biosynthesis pathway responds adaptively to damage to its end-products. The presence of a duplication of the gene encoding the folate biosynthesis enzyme 6-hydroxymethyl-7,8-dihydropterin pyrophosphokinase (FolK) in many sequenced bacterial genomes combined with a strong chromosomal clustering of the folK gene with panB, encoding the 5,10-methylene-THF-dependent enzyme ketopantoate hydroxymethyltransferase, led us to infer that PanB has a side activity that cleaves 5,10-methylene-THF, yielding a pterin product that is recycled by FolK. Genetic and metabolic analyses of Escherichia coli strains showed that overexpression of PanB leads to accumulation of the likely folate cleavage product 6-hydroxymethylpterin and other pterins in cells and medium, and-unexpectedly-to a 46% increase in total folate content. In silico modeling of the folate biosynthesis pathway showed that these observations are consistent with the in vivo cleavage of 5,10-methylene-THF by a side-activity of PanB, with FolK-mediated recycling of the pterin cleavage product, and with regulation of folate biosynthesis by folates or their damage products.